Reaction class: O1a-O2a:*-C1d:C1y-C1y
KEGG reaction class RC01248 (atom-type changes at the reaction centre, the different atoms and the matched atoms)

[Substrate-product pairs]
* D-Glucose / Cyanoglycoside
* beta-D-Glucose / Linamarin
* beta-D-Glucose / Lotaustralin

[Reactions]
* Cyanoglycoside + H2O <=> Cyanohydrin + D-Glucose (R04949)
* Lotaustralin + H2O <=> (2R)-2-Hydroxy-2-methylbutanenitrile + beta-D-Glucose (R10039)
* Linamarin + H2O <=> Acetone cyanohydrin + beta-D-Glucose (R10040)

[Orthologs]
* beta-glucosidase [EC:3.2.1.21] (K01188)
* beta-glucosidase [EC:3.2.1.21] (K05349)
* beta-glucosidase [EC:3.2.1.21] (K05350)
